Type: peptide

Targets:
COX-1 [PTGS1] (inhibitor, inhibition; pIC50 5.2; human; PMID 27019010)
COX-2 [PTGS2] (inhibitor, inhibition, selective; pIC50 7.2; human; PMID 27019010)

Ligand: peptide 30 [PMID: 27019010]